Category: Vasculature
Organism: Homo sapiens
Source: PanglaoDB, organ

Members (345):
1. ABCC9, ABCG2, ACE, ACKR1, ACKR3, ACTA2, ACVRL1, ADAMTS1, ADGRF5, ADGRL4, ADH1A, ADH7, ADIRF, ADM, ADORA2A, ALCAM, ALPL, AMIGO2, ANGPT1, ANGPT2, ANPEP, AOC3, APH1B, APLN, APLNR, APOLD1, AQP1, AQP7, ARAP3, ARHGEF15, ARL4D, ASPN, ATL2, ATP13A5, ATP2A3, B2RUI1, BACE2, BDP1, BIRC2, BMP2, BMP4, BMP6, BMX, BTNL9, C1QTNF1, C7, CALCRL, CARD10, CASZ1, CAV1
2. CAVIN2, CCL14, CCL19, CCL23, CCN2, CD248, CD300LG, CD34, CD36, CD46, CD55, CD82, CD9, CD93, CDH5, CDKN1C, CHST1, CHST12, CLDN5, CLEC14A, CLEC1A, CLEC1B, CLEC4G, CLIC4, CMKLR1, COG7, COL1A1, COL4A3, COL4A4, COLEC11, COX4I2, CPQ, CRACR2B, CRHBP, CSPG4, CXCL1, CYGB, CYP1B1, CYTL1, DENND5B, DES, DHH, DLK1, DLL4, DNASE1L3, DPP4, ECE1, ECM1, ECSCR, EDNRB
3. EFNB2, EGFL7, EHD3, ELK3, EMCN, EMID1, EMILIN1, EMP1, ENG, ENPP4, EPAS1, EPHX2, ERG, ESM1, ETS1, EXOC3L1, F8, FABP4, FAM167B, FAS, FCN2, FCN3, FGD5, FHL2, FKBP7, FLI1, FLT1, FLT4, FOXC1, FOXC2, FOXF1, FOXF2, FOXL2, FOXQ1, FZD4, GASK1B, GFAP, GIMAP4, GIMAP5, GJA4, GJA5, GLI1, GLYCAM1, GNB4, GNG11, GPIHBP1, GPM6A, GPR182, GPR37L1, GSTT1
4. GXYLT2, HEXIM1, HEY1, HEY2, HEYL, HFE, HIGD1B, HSD11B1, HSPG2, HYAL2, ICAM1, ICAM2, ID1, ID3, IFI27, IFITM1, IGFBP7, IL1A, INMT, INPP4B, IRX3, ITGA5, ITGA9, ITGB3, ITGB4, ITGBL1, ITPRID2, KAZALD1, KCNJ8, KDR, KLK1, KLK10, KLK8, LAMB2, LEF1, LHFPL6, LIFR, LMCD1, LOX, LTC4S, LYVE1, MADCAM1, MALL, MARVELD1, MCAM, MEOX1, MEOX2, MFGE8, MFSD2A, MGLL
5. MGP, MICAL2, MMRN1, MMRN2, MSX1, MXRA8, MYF6, MYLK, MYO1B, NDUFA4L2, NHERF2, NKX2-3, NOS3, NOSTRIN, NOTCH3, NOTCH4, NPR1, NR1D1, NR1H3, NRP2, NT5E, NTN1, NXN, OIT3, P05533, P0CW02, P21447, P28651, P2RY14, P3H3, PALMD, PCAT19, PCDH12, PCOLCE2, PDE3A, PDE5A, PDGFB, PDGFRB, PDIA5, PDPN, PDZD2, PECAM1, PER3, PI16, PKN3, PLAC8, PLEC, PLVAP, PODXL, POSTN
6. PPARD, PRKCH, PROCR, PROX1, PTGDS, PTGIS, PTH1R, PTPRB, PTPRJ, Q64444, Q9D0T7, Q9EP96, Q9QX15, RAMP3, RARRES2, RASGRP3, RASIP1, RBP7, REM1, RGCC, RGS5, RNASE1, RND1, ROBO4, RPRM, S100A10, S100A13, SCARF1, SELE, SEMA3D, SEMA7A, SERPING1, SGK1, SHE, SLC13A4, SLC19A1, SLC23A2, SLC2A1, SLC38A11, SLC38A3, SLC38A5, SLC7A5, SLCO1C1, SMAD6, SMOC1, SOD3, SOX18, SOX7, SPARC, SPARCL1
7. SPNS2, SQOR, SRGN, SRPX, STAB1, STAB2, STEAP4, STXBP6, SULF1, SULT1A1, SYNPO, TAMALIN, TBX1, TBX18, TCF15, TEK, TGFBR2, THBD, THSD1, TIE1, TIMP3, TM4SF1, TMEM100, TMEM184B, TMTC1, TMTC2, TNFRSF19, TNFRSF21, TNS2, TRIM47, TSPAN8, USHBP1, VCAM1, VEGFA, VEGFC, VIM, VPS51, VTN, VWA1, VWF, WBP1L, WFDC1, XDH, ZIC1, ZIC3